SMX2 (SGD:S000002965)
Organism: Saccharomyces cerevisiae S288C
Type: Gene Ontology causal activity model

Annotated activities:
- SMX2 has no recorded biological process [no data found: GO_REF:0000015]
- SMX2 has no recorded molecular function [no data found: GO_REF:0000015]
Other statements:
- SMX2 (part of U1 snRNP) [direct assay: PMID 9630245]
- SMX2 (part of U2-type prespliceosome) [direct assay: PMID 16618970]
- SMX2 (part of U4/U6 x U5 tri-snRNP complex) [direct assay: PMID 10377396]
- SMX2 (part of U5 snRNP) [direct assay: PMID 11720285]